Reaction: Lipoteichoic acid content = 0.008667 Anteisoheptadecanoyllipoteichoic acid (n=24), linked, unsubstituted + 0.01585 Anteisopentadecanoyllipoteichoic acid (n=24), linked, unsubstituted + 0.003687 Isoheptadecanoyllipoteichoic acid (n=24), linked, unsubstituted + 0.002264 Isohexadecanoyllipoteichoic acid (n=24), linked, unsubstituted + 0.009356 Isopentadecanoyllipoteichoic acid (n=24), linked, unsubstituted + 0.0005365 Isotetradecanoyllipoteichoic acid (n=24), linked, unsubstituted + 0.001122 Myristoyllipoteichoic acid (n=24), linked, unsubstituted + 0.004866 Palmitoyllipoteichoic acid (n=24), linked, unsubstituted + 0.001761 Stearoyllipoteichoic acid (n=24), linked, unsubstituted + 0.01149 Anteisoheptadecanoyllipoteichoic acid (n=24), linked, D-alanine substituted + 0.004053 Anteisoheptadecanoyllipoteichoic acid (n=24), linked, glucose substituted + 0.003631 Anteisoheptadecanoyllipoteichoic acid (n=24), linked, N-acetyl-D-glucosamine + 0.02094 Anteisopentadecanoyllipoteichoic acid (n=24), linked, D-alanine substituted + 0.00737 Anteisopentadecanoyllipoteichoic acid (n=24), linked, glucose substituted + 0.006599 Anteisopentadecanoyllipoteichoic acid (n=24), linked, N-acetyl-D-glucosamine + 0.004889 Isoheptadecanoyllipoteichoic acid (n=24), linked, D-alanine substituted + 0.001724 Isoheptadecanoyllipoteichoic acid (n=24), linked, glucose substituted + 0.001545 Isoheptadecanoyllipoteichoic acid (n=24), linked, N-acetyl-D-glucosamine + 0.002997 Isohexadecanoyllipoteichoic acid (n=24), linked, D-alanine substituted + 0.001056 Isohexadecanoyllipoteichoic acid (n=24), linked, glucose substituted + 0.0009457 Isohexadecanoyllipoteichoic acid (n=24), linked, N-acetyl-D-glucosamine + 0.01236 Isopentadecanoyllipoteichoic acid (n=24), linked, D-alanine substituted + 0.00435 Isopentadecanoyllipoteichoic acid (n=24), linked, glucose substituted + 0.003895 Isopentadecanoyllipoteichoic acid (n=24), linked, N-acetyl-D-glucosamine + 0.0007078 Isotetradecanoyllipoteichoic acid (n=24), linked, D-alanine substituted + 0.0002488 Isotetradecanoyllipoteichoic acid (n=24), linked, glucose substituted + 0.0002227 Isotetradecanoyllipoteichoic acid (n=24), linked, N-acetyl-D-glucosamine + 0.00148 Myristoyllipoteichoic acid (n=24), linked, D-alanine substituted + 0.0005201 Myristoyllipoteichoic acid (n=24), linked, glucose substituted + 0.0004655 Myristoyllipoteichoic acid (n=24), linked, N-acetyl-D-glucosamine + 0.006441 Palmitoyllipoteichoic acid (n=24), linked, D-alanine substituted + 0.002269 Palmitoyllipoteichoic acid (n=24), linked, glucose substituted + 0.002032 Palmitoyllipoteichoic acid (n=24), linked, N-acetyl-D-glucosamine + 0.002339 Stearoyllipoteichoic acid (n=24), linked, D-alanine substituted + 0.0008257 Stearoyllipoteichoic acid (n=24), linked, glucose substituted + 0.0007401 Stearoyllipoteichoic acid (n=24), linked, N-acetyl-D-glucosamine
Not balanced or not checked.
Compounds:
- Lipoteichoic acid content (MNXM12128; seedM:cpd15670)
- Anteisoheptadecanoyllipoteichoic acid (n=24), linked, unsubstituted (MNXM5622; seedM:cpd15750)
- Anteisopentadecanoyllipoteichoic acid (n=24), linked, unsubstituted (MNXM5623; seedM:cpd15753)
- Isoheptadecanoyllipoteichoic acid (n=24), linked, unsubstituted (MNXM5792; seedM:cpd15749)
- Isohexadecanoyllipoteichoic acid (n=24), linked, unsubstituted (MNXM5793; seedM:cpd15754)
- Isopentadecanoyllipoteichoic acid (n=24), linked, unsubstituted (MNXM5794; seedM:cpd15752)
- Isotetradecanoyllipoteichoic acid (n=24), linked, unsubstituted (MNXM5797; seedM:cpd15751)
- Myristoyllipoteichoic acid (n=24), linked, unsubstituted (MNXM5827; seedM:cpd15747)
- Palmitoyllipoteichoic acid (n=24), linked, unsubstituted (MNXM5882; seedM:cpd15746)
- Stearoyllipoteichoic acid (n=24), linked, unsubstituted (MNXM5933; seedM:cpd15748)
- Anteisoheptadecanoyllipoteichoic acid (n=24), linked, D-alanine substituted (MNXM8306; seedM:cpd15777)
- Anteisoheptadecanoyllipoteichoic acid (n=24), linked, glucose substituted (MNXM8307; seedM:cpd15759)
- Anteisoheptadecanoyllipoteichoic acid (n=24), linked, N-acetyl-D-glucosamine (MNXM8308; seedM:cpd15768)
- Anteisopentadecanoyllipoteichoic acid (n=24), linked, D-alanine substituted (MNXM8310; seedM:cpd15780)
- Anteisopentadecanoyllipoteichoic acid (n=24), linked, glucose substituted (MNXM8311; seedM:cpd15762)
- Anteisopentadecanoyllipoteichoic acid (n=24), linked, N-acetyl-D-glucosamine (MNXM8312; seedM:cpd15771)
- Isoheptadecanoyllipoteichoic acid (n=24), linked, D-alanine substituted (MNXM8759; seedM:cpd15776)
- Isoheptadecanoyllipoteichoic acid (n=24), linked, glucose substituted (MNXM8760; seedM:cpd15758)
- Isoheptadecanoyllipoteichoic acid (n=24), linked, N-acetyl-D-glucosamine (MNXM8761; seedM:cpd15767)
- Isohexadecanoyllipoteichoic acid (n=24), linked, D-alanine substituted (MNXM8763; seedM:cpd15781)
- Isohexadecanoyllipoteichoic acid (n=24), linked, glucose substituted (MNXM8764; seedM:cpd15763)
- Isohexadecanoyllipoteichoic acid (n=24), linked, N-acetyl-D-glucosamine (MNXM8765; seedM:cpd15772)
- Isopentadecanoyllipoteichoic acid (n=24), linked, D-alanine substituted (MNXM8770; seedM:cpd15779)
- Isopentadecanoyllipoteichoic acid (n=24), linked, glucose substituted (MNXM8771; seedM:cpd15761)
- Isopentadecanoyllipoteichoic acid (n=24), linked, N-acetyl-D-glucosamine (MNXM8772; seedM:cpd15770)
- Isotetradecanoyllipoteichoic acid (n=24), linked, D-alanine substituted (MNXM8775; seedM:cpd15778)
- Isotetradecanoyllipoteichoic acid (n=24), linked, glucose substituted (MNXM8776; seedM:cpd15760)
- Isotetradecanoyllipoteichoic acid (n=24), linked, N-acetyl-D-glucosamine (MNXM8777; seedM:cpd15769)
- Myristoyllipoteichoic acid (n=24), linked, D-alanine substituted (MNXM8892; seedM:cpd15774)
- Myristoyllipoteichoic acid (n=24), linked, glucose substituted (MNXM8893; seedM:cpd15756)
- Myristoyllipoteichoic acid (n=24), linked, N-acetyl-D-glucosamine (MNXM8894; seedM:cpd15765)
- Palmitoyllipoteichoic acid (n=24), linked, D-alanine substituted (MNXM8987; seedM:cpd15773)
- Palmitoyllipoteichoic acid (n=24), linked, glucose substituted (MNXM8988; seedM:cpd15755)
- Palmitoyllipoteichoic acid (n=24), linked, N-acetyl-D-glucosamine (MNXM8989; seedM:cpd15764)
- Stearoyllipoteichoic acid (n=24), linked, D-alanine substituted (MNXM9120; seedM:cpd15775)
- Stearoyllipoteichoic acid (n=24), linked, glucose substituted (MNXM9121; seedM:cpd15757)
- Stearoyllipoteichoic acid (n=24), linked, N-acetyl-D-glucosamine (MNXM9122; seedM:cpd15766)

The same reaction in each source database:
- ModelSEED: 0.004866 Palmitoyllipoteichoic acid (n=24), linked, unsubstituted + 0.001122 Myristoyllipoteichoic acid (n=24), linked, unsubstituted + 0.001761 Stearoyllipoteichoic acid (n=24), linked, unsubstituted + 0.003687 Isoheptadecanoyllipoteichoic acid (n=24), linked, unsubstituted + 0.008667 Anteisoheptadecanoyllipoteichoic acid (n=24), linked, unsubstituted + 0.0005365 Isotetradecanoyllipoteichoic acid (n=24), linked, unsubstituted + 0.009356 Isopentadecanoyllipoteichoic acid (n=24), linked, unsubstituted + 0.01585 Anteisopentadecanoyllipoteichoic acid (n=24), linked, unsubstituted + 0.002264 Isohexadecanoyllipoteichoic acid (n=24), linked, unsubstituted + 0.002269 Palmitoyllipoteichoic acid (n=24), linked, glucose substituted + 0.0005201 Myristoyllipoteichoic acid (n=24), linked, glucose substituted + 0.0008257 Stearoyllipoteichoic acid (n=24), linked, glucose substituted + 0.001724 Isoheptadecanoyllipoteichoic acid (n=24), linked, glucose substituted + 0.004053 Anteisoheptadecanoyllipoteichoic acid (n=24), linked, glucose substituted + 0.0002488 Isotetradecanoyllipoteichoic acid (n=24), linked, glucose substituted + 0.00435 Isopentadecanoyllipoteichoic acid (n=24), linked, glucose substituted + 0.00737 Anteisopentadecanoyllipoteichoic acid (n=24), linked, glucose substituted + 0.001056 Isohexadecanoyllipoteichoic acid (n=24), linked, glucose substituted + 0.002032 Palmitoyllipoteichoic acid (n=24), linked, N-acetyl-D-glucosamine + 0.0004655 Myristoyllipoteichoic acid (n=24), linked, N-acetyl-D-glucosamine + 0.0007401 Stearoyllipoteichoic acid (n=24), linked, N-acetyl-D-glucosamine + 0.001545 Isoheptadecanoyllipoteichoic acid (n=24), linked, N-acetyl-D-glucosamine + 0.003631 Anteisoheptadecanoyllipoteichoic acid (n=24), linked, N-acetyl-D-glucosamine + 0.0002227 Isotetradecanoyllipoteichoic acid (n=24), linked, N-acetyl-D-glucosamine + 0.003895 Isopentadecanoyllipoteichoic acid (n=24), linked, N-acetyl-D-glucosamine + 0.006599 Anteisopentadecanoyllipoteichoic acid (n=24), linked, N-acetyl-D-glucosamine + 0.0009457 Isohexadecanoyllipoteichoic acid (n=24), linked, N-acetyl-D-glucosamine + 0.006441 Palmitoyllipoteichoic acid (n=24), linked, D-alanine substituted + 0.00148 Myristoyllipoteichoic acid (n=24), linked, D-alanine substituted + 0.002339 Stearoyllipoteichoic acid (n=24), linked, D-alanine substituted + 0.004889 Isoheptadecanoyllipoteichoic acid (n=24), linked, D-alanine substituted + 0.01149 Anteisoheptadecanoyllipoteichoic acid (n=24), linked, D-alanine substituted + 0.0007078 Isotetradecanoyllipoteichoic acid (n=24), linked, D-alanine substituted + 0.01236 Isopentadecanoyllipoteichoic acid (n=24), linked, D-alanine substituted + 0.02094 Anteisopentadecanoyllipoteichoic acid (n=24), linked, D-alanine substituted + 0.002997 Isohexadecanoyllipoteichoic acid (n=24), linked, D-alanine substituted = Lipoteichoic acid content

Names: Lipoteichoic acid biosynthesis

Source identifiers: ModelSEED rxn10200
MetaNetX MNXR144689
